# N1x-N1y:*-C1a:C1x+C1y-C1x+C1y
KEGG reaction class RC01198 (atom-type changes at the reaction centre, the different atoms and the matched atoms)

Substrate-product pairs:
- Nicotine / Nornicotine
- Morphine / Normorphine
- (S)-Reticuline / (S)-Norreticuline
- (S)-N-Methylcoclaurine / (S)-Coclaurine
- (R)-Reticuline / (R)-Norreticuline
- (R,S)-Tetrahydrobenzylisoquinoline / N-Methyl-(R,S)-tetrahydrobenzylisoquinoline
- 3'-Hydroxy-N-methyl-(S)-coclaurine / (S)-6-O-Methylnorlaudanosoline
- Codeine / Norcodeine
- Pelletierine / N-Methylpelletierine

Reactions:
- S-Adenosyl-L-methionine + (S)-Coclaurine <=> S-Adenosyl-L-homocysteine + (S)-N-Methylcoclaurine + H+ (R04692)
- S-Adenosyl-L-methionine + (R,S)-Tetrahydrobenzylisoquinoline <=> S-Adenosyl-L-homocysteine + N-Methyl-(R,S)-tetrahydrobenzylisoquinoline + H+ (R04713)
- Pelletierine <=> N-Methylpelletierine (R05131)
- S-Adenosyl-L-methionine + (S)-Norreticuline <=> S-Adenosyl-L-homocysteine + (S)-Reticuline (R05211)
- S-Adenosyl-L-methionine + (R)-Norreticuline <=> S-Adenosyl-L-homocysteine + (R)-Reticuline (R05216)
- Nicotine <=> Nornicotine (R06738)
- Codeine + [Reduced NADPH---hemoprotein reductase] + Oxygen <=> Norcodeine + Formaldehyde + [Oxidized NADPH---hemoprotein reductase] + H2O (R08264)
- Morphine + [Reduced NADPH---hemoprotein reductase] + Oxygen <=> Normorphine + Formaldehyde + [Oxidized NADPH---hemoprotein reductase] + H2O (R08265)
- S-Adenosyl-L-methionine + (S)-6-O-Methylnorlaudanosoline <=> S-Adenosyl-L-homocysteine + 3'-Hydroxy-N-methyl-(S)-coclaurine (R08794)

Pathways:
- Isoquinoline alkaloid biosynthesis (rn00950)
- Tropane, piperidine and pyridine alkaloid biosynthesis (rn00960)
- Drug metabolism - cytochrome P450 (rn00982)
- Metabolic pathways (rn01100)
- Biosynthesis of secondary metabolites (rn01110)

Orthologs:
- (RS)-1-benzyl-1,2,3,4-tetrahydroisoquinoline N-methyltransferase [EC:2.1.1.115 2.1.1.140] (K13384)
- cytochrome P450 family 3 subfamily A4 [EC:1.14.13.32 1.14.14.55 1.14.14.56 1.14.14.57 1.14.14.73 1.14.14.-] (K17689)
- nicotine N-demethylase (K25580)
